Organism: Escherichia coli (strain K12 / MC4100 / BW2952)

Sub-pathway: AMP from IMP
Step 1 of 2: Adenylosuccinate synthetase, gene purA (BWG_3889), UniProt C4ZR54, EC 6.3.4.4
  IMP + L-aspartate + GTP = N(6)-(1,2-dicarboxyethyl)-AMP + GDP + phosphate + 2 H(+) [RHEA:15753]
  Cofactors: Mg(2+)
  Location: Cytoplasm
  Function: Plays an important role in the de novo pathway of purine nucleotide biosynthesis. Catalyzes the first committed step in the biosynthesis of AMP from IMP.
  Evidence for the pathway: by sequence model

Pathway: AMP biosynthesis via de novo pathway (purine metabolism) in Escherichia coli (strain K12 / MC4100 / BW2952).
